Organism: Escherichia coli K-12
EC: 2.3.2.2; 3.4.19.13

Function:
Involved in gamma-glutamyltransferase activity. (5-L-glutamyl)-peptide + an amino acid = peptide + 5-L-glutamyl amino acid.

Reactions catalysed:
L-Glutamic acid + 3-Cyano-L-alanine => Water + γ-Glutamyl-β-cyanoalanine

Enzyme or complex: Gamma-glutamyltranspeptidase (ggt, UniProt P18956)